# effector protein HopM1
KEGG ortholog K13461
Symbol: hopM1

## Functional classification
- KEGG Orthology (KO) > Not Included in Pathway or Brite > Unclassified: signaling and cellular processes > Signaling proteins

## References
- Nomura K et al. A bacterial virulence protein suppresses host innate immunity to cause plant disease. Science 313:220-3 (2006) PMID:16840699
